Fenoxazoline (INN)
KEGG drug D07372

Properties
Formula: C13H18N2O
Exact mass: 218.1419
Mol weight: 218.2948

Efficacy
Vasoconstrictor

Classification
Anatomical Therapeutic Chemical (ATC) classification > R RESPIRATORY SYSTEM > R01 NASAL PREPARATIONS > R01A DECONGESTANTS AND OTHER NASAL PREPARATIONS FOR TOPICAL USE > R01AA Sympathomimetics, plain > R01AA12 Fenoxazoline

Comment
ATC code: R01AA12

Cross-references
CAS: 4846-91-7
PubChem: 51091708
ChEMBL: CHEMBL14012
LigandBox: D07372
NIKKAJI: J8.781E
